Automatic matches of the figure's words to Homo sapiens gene names (unchecked): FRMD6, POR, RHO, CDC42, RAC1

Caption: Willin/FRMD6 in physiological conditions and associated molecular mechanisms. Willin/FRMD6 has been implicated in multiple aspects of neuronal function and is associated with several signaling pathways. (A) Neuronal functions of Willin/FRMD6 in physiological conditions. (i) Willin/FRMD6 expression is significantly downregulated after mouse peripheral nerve injury by axotomy, indicating a role for Willin/FRMD6 in nerve regeneration. (ii) Willin/FRMD6 silencing leads to increased myelin internodal length in mouse Schwann cells. (iii) Reduction of Willin/FRMD6 promotes neurite growth in SH-SY5Y cells; however, whether Willin/FRMD6 functions similarly in neurons remains to be explored. (B) Willin/FRMD6 interconnects with several neuronal differentiation associated signaling pathways. (iv) Willin/FRMD6 knockdown primes SH-SY5Y cells for RA-induced differentiation. Knockdown of Willin/FRMD6 leads to phosphorylation of ERK1/2 in SH-SY5Y cells, indicating activation of the ERK/MAPK signaling pathway (also termed the Ras-Raf-MEK-ERK pathway). In cardiac microvascular endothelial cells, Willin/FRMD6 functions as a downstream effector of BDNF–TrkB-T1 signaling, connecting TrkB-T1 to Hippo signaling. (v) Willin/FRMD6 is an upstream regulator of the Hippo signaling pathway. Canonical Hippo pathway activation involves the phosphorylation of the core Hippo kinases MST1/2 and LATS1/2, resulting in phosphorylation and cytoplasmic sequestration/degradation of terminal effectors YAP/TAZ. In the nucleus, YAP/TAZ bind TEAD transcription factors and initiate pro-survival gene expression. Willin/FRMD6 also interacts with polarity proteins, such as Crb and Par3. (vi) Willin/FRMD6 directly binds to polarity regulator Par3 protein which resides within the PAR/PI3K signaling pathway in epithelial MDCK cells. In neurons, PI3K mediates the production of PIP3 which activates RAP1B and Cdc42 to accumulate at tips of growing axons. The continuously active positive signaling feedback loop can promote rapid growth of axons. Activation of Rho signaling and activation of ROCK can lead to changes in the organization of actin stress fibers. Abbreviations: RA, Retinoic acid; BDNF; Brain-derived neurotrophic factor; RBP, retinol binding protein; RALDH, Retinal dehydrogenase; CREB, cAMP-response element binding protein, Cdc42: cell division cycle 42; PAR 3, partitioning defect 3; PAR 6, partitioning defect 6; aPKC: atypical protein kinase C; RAP1B: Ras-related protein 1b; PIP3, phosphatidylinositol-3,4,5-trisphosphate. Sra-1, Rac1-associated protein. MCL, Myosin regulatory light chain. MDCK cells, Madin-Darby Canine Kidney cells. Created with BioRender.com, accessed on 1 August 2021.
Paper: Willin/FRMD6: A Multi-Functional Neuronal Protein Associated with Alzheimer’s Disease. Doris Chen, et al. Cells. 2021 Nov;10(11):3024. PMC8616527, F3
Pathway figure: Willin/FRMD6: A Multi-Functional Neuronal Protein Associated with Alzheimer’s Disease
